Reaction: Benzyloxycarbonyl-Ala-Ala (MNXM163310) + 4-nitroaniline (MNXM2087) = Benzyloxycarbonyl-Ala-Ala-p-nitroanilide (MNXM164583) + H2O (WATER)
Not balanced or not checked.

The same reaction in each source database:
- SABIO-RK: H2O + Benzyloxycarbonyl-Ala-Ala-p-nitroanilide = 4-Nitroaniline + Benzyloxycarbonyl-Ala-Ala

Names: subtilisin
EC numbers: 3.4.21.62 (subtilisin)
Source identifiers: SABIO-RK 13725
MetaNetX MNXR132276
